Curated chemical-gene interactions, Comparative Toxicogenomics Database
Organism: Bos taurus

The compound results in increased expression of protein:
- LDLR (PMID 11593527)

Compound: turmeric extract (MeSH C012596)
